Pathway: Local analgesics
KEGG reference pathway map07015
Class: Pathway map

[Compounds]
alpha-Eucaine (C14166)
beta-Eucaine (C14167)
3-(Dimethylamino)propyl benzoate (C14168)
p-Aminosalicylic acid methyl ester (C14170)
Orthoform (C14171)
Hexylcaine (C14172)
Piperocaine (C14173)

[References]
Sano T et al. [Medicinal Chemistry, an Introduction (7th ed)] (In Japanese) Nankodo (2002)
Ruetsch YA et al. From cocaine to ropivacaine: the history of local anesthetic drugs. Curr Top Med Chem 1:175-82 (2001) doi:10.2174/1568026013395335
PubMed ids linked to this entry: 11895133
